MNXR135601: reaction in the MetaNetX namespace

Reaction: Thermocryptoxanthin-11 (MNXM1367296) = thermozeaxanthin-13 (MNXM1372551)
Not balanced or not checked.
Compounds:
- Thermocryptoxanthin-11 (MNXM1367296; seedM:cpd14677), C57H86O7, charge 0, SMILES CC1=C(/C=C/C(C)=C/C=C/C(C)=C/C=C/C=C(C)/C=C/C=C(C)/C=C/C2=C(C)C[C@@H](OC3O[C@H](COC(=O)CCCCCCCC(C)C)[C@@H](O)[C@H](O)[C@H]3O)CC2(C)C)C(C)(C)CCC1
- thermozeaxanthin-13 (MNXM1372551; metacycM:CPD-19671), C59H90O8, charge 0, SMILES CC1=C(/C=C/C(C)=C/C=C/C(C)=C/C=C/C=C(C)/C=C/C=C(C)/C=C/C2=C(C)C[C@@H](OC3O[C@H](COC(=O)CCCCCCCCCC(C)C)[C@@H](O)[C@H](O)[C@H]3O)CC2(C)C)C(C)(C)C[C@H](O)C1

The same reaction in each source database:
- ModelSEED rxn07419: Thermocryptoxanthin-11 = Thermozeaxanthin-13
